Serine hydroxymethyltransferase (glyA, b2551, UniProt P0A825); also called SHMT, Serine methylase

Organism: Escherichia coli K-12 MG1655
EC: 2.1.2.1
Location: Cytoplasm
General function: Involved in catalytic activity
Specific function: Interconversion of serine and glycine

Reactions
L-Serine + 5,6,7,8-Tetrahydromethanopterin <=> 5,10-Methylenetetrahydromethanopterin + Glycine + Water
Tetrahydrofolic acid + L-Serine <=> 5,10-Methylene-THF + Glycine + Water

Metabolites
5,10-Methenyltetrahydrofolate; 5,10-Methylene-THF; Acetaldehyde; D-Alanine; Glycine; Hydrogen ion; L-Alanine; L-Allothreonine; L-Serine; L-Threonine; N5-Formyl-H4F; Pyridoxal 5'-phosphate; Pyridoxamine 5'-phosphate; Pyruvic acid; Tetrahydrofolic acid; Water

Gene Ontology
Function: binding; catalytic activity; cofactor binding; glycine hydroxymethyltransferase activity; methyltransferase activity; pyridoxal phosphate binding; transferase activity; transferase activity, transferring one-carbon groups
Process: cellular amino acid and derivative metabolic process; cellular amino acid metabolic process; cellular metabolic process; glycine metabolic process; L-serine metabolic process; metabolic process; serine family amino acid metabolic process

References
PMID 9278503, PMID 16738553, PMID 9298646, PMID 6190704, PMID 6300791, PMID 10656824, PMID 2034230, PMID 9205837, PMID 18723842